Curated chemical-gene interactions, Comparative Toxicogenomics Database
Organism: Homo sapiens

The compound results in decreased activity of protein:
- CYP1A1, CYP1A2, CYP1B1, CYP2A6, CYP2E1 (PMID 12379470)
- CYP2C19, CYP2C9 (PMID 33438235)

The compound results in increased expression of mRNA:
- BAX, CASP3, CASP9 (PMID 33368780)
- CYP1A1, CYP1B1 (PMID 11502733)

The compound results in decreased expression of protein:
- CCND1, EGFR (PMID 33368780)

The compound results in decreased phosphorylation of protein:
- AKT1 (PMID 33368780)

The compound results in decreased expression of mRNA:
- BCL2 (PMID 33368780)

The compound results in increased expression of protein:
- LHPP (PMID 33368780)

Effects on cell and tissue processes:
- the compound results in increased apoptotic process, in HCT116 Cells (PMID 33368780)
- the compound results in decreased cellular metabolic process, in HCT116 Cells (PMID 33368780)
- the compound affects reactive oxygen species metabolic process, in HCT116 Cells (PMID 33368780)
- [the compound affects reactive oxygen species metabolic process] which results in increased abundance of Reactive Oxygen Species, in HCT116 Cells (PMID 33368780)
- the compound affects regulation of mitochondrial membrane potential, in HCT116 Cells, Mitochondrial Membranes (PMID 33368780)

Compound: purpurin anthraquinone (MeSH C511975)
